Exploration of Traditional Chinese Medicine Comprehensive Treatment of Triple Negative Breast Cancer Based on Molecular Pathological Mechanism
Exploration of Traditional Chinese Medicine Comprehensive Treatment of Triple Negative Breast Cancer Based on Molecular Pathological Mechanism. Mingya Zhu, et al. Breast Cancer (Dove Med Press). 2025;17(NA). PMC11998019, F3

The key signaling pathway of TNBC

Automatic matches of the figure's words to Homo sapiens gene names (unchecked): LBR, CTNNB1, LIF, MTOR
